3-methyladenine
Sus scrofa, Comparative Toxicogenomics Database, MeSH C025946

3-methyladenine results in decreased expression of protein:
- LAMP2 (PMID 36754226)

3-methyladenine results in decreased lipidation of protein:
- MAP1LC3B (PMID 36754226)

Interactions in context:
- 3-methyladenine inhibits the reaction [Zinc Sulfate results in increased expression of BAX mRNA] (PMID 28803810)
- 3-methyladenine affects the reaction [[MYD88 protein affects the susceptibility to Paraquat] which affects the expression of BECN1 mRNA] (PMID 34811946)
- 3-methyladenine affects the reaction [Paraquat affects the reaction [MYD88 protein affects the expression of BECN1 protein]] (PMID 34811946)
- 3-methyladenine inhibits the reaction [Zinc Sulfate results in increased expression of BECN1 protein] (PMID 28803810)
- 3-methyladenine inhibits the reaction [Zinc Sulfate results in increased cleavage of CASP3 protein] (PMID 28803810)
- 3-methyladenine promotes the reaction [ochratoxin A results in increased cleavage of CASP3 protein] (PMID 30287338)
- 3-methyladenine inhibits the reaction [Zinc Sulfate results in increased cleavage of CASP8 protein] (PMID 28803810)
- 3-methyladenine affects the reaction [[MYD88 protein affects the susceptibility to Paraquat] which affects the activity of CAT protein] (PMID 34811946)
- 3-methyladenine inhibits the reaction [Zinc Sulfate results in increased expression of CYCS mRNA] (PMID 28803810)
- 3-methyladenine affects the reaction [[MYD88 protein affects the susceptibility to Paraquat] which affects the expression of DCTN4 mRNA] (PMID 34811946)
- 3-methyladenine affects the reaction [MYD88 protein affects the reaction [Paraquat results in increased expression of DNM1L mRNA]] (PMID 34811946)
- 3-methyladenine affects the reaction [MYD88 protein affects the reaction [Paraquat results in increased expression of DNM1L protein]] (PMID 34811946)
- 3-methyladenine affects the reaction [MYD88 protein affects the reaction [Paraquat results in increased expression of FIS1 mRNA]] (PMID 34811946)
- 3-methyladenine affects the reaction [[MYD88 protein affects the susceptibility to Paraquat] which affects the expression of GPX1 mRNA] (PMID 34811946)
- 3-methyladenine affects the reaction [Paraquat affects the reaction [MYD88 protein affects the lipidation of MAP1LC3B protein]] (PMID 34811946)
- Benzo(a)pyrene promotes the reaction [3-methyladenine results in decreased lipidation of MAP1LC3B protein] (PMID 36754226)
- 3-methyladenine affects the reaction [MYD88 protein affects the reaction [Paraquat results in decreased expression of MKI67 protein]] (PMID 34811946)
- 3-methyladenine affects the reaction [MYD88 protein affects the reaction [Paraquat results in decreased expression of OPA1 mRNA]] (PMID 34811946)
- 3-methyladenine affects the reaction [MYD88 protein affects the reaction [Paraquat results in decreased expression of TOMM20 protein]] (PMID 34811946)
- 3-methyladenine affects the reaction [MYD88 protein affects the reaction [Paraquat results in increased expression of PARP1 protein]] (PMID 34811946)
- 3-methyladenine affects the reaction [[MYD88 protein affects the susceptibility to Paraquat] which affects the expression of SOD1 mRNA] (PMID 34811946)
- 3-methyladenine affects the reaction [Paraquat affects the reaction [MYD88 protein affects the expression of SQSTM1 protein]] (PMID 34811946)
- 3-methyladenine affects the reaction [Paraquat affects the reaction [MYD88 protein affects the phosphorylation of TP53 protein]] (PMID 34811946)
- 3-methyladenine promotes the reaction [ochratoxin A results in increased cleavage of PARP1 protein] (PMID 30287338)
- 3-methyladenine inhibits the reaction [Zinc Sulfate results in decreased expression of SQSTM1 protein] (PMID 28803810)

Effects on cell and tissue processes:
- 3-methyladenine affects the reaction [MYD88 protein affects the reaction [Paraquat results in increased apoptotic process]], in Intestine, Small, Enterocytes, Cell Line (PMID 34811946)
- 3-methyladenine inhibits the reaction [Quercetin inhibits the reaction [[Antimycin A co-treated with Deoxyglucose] results in increased apoptotic process]], in Kidney Tubules, Proximal, Cell Line (PMID 25087994)
- 3-methyladenine inhibits the reaction [Zinc Sulfate results in increased apoptotic process], in Intestines, Epithelial Cells, Cell Line (PMID 28803810)
- 3-methyladenine promotes the reaction [ochratoxin A results in increased apoptotic process], in Kidney, Cell Line, Transformed (PMID 30287338)
- benzoylcarbonyl-aspartyl-glutamyl-valyl-aspartyl-fluoromethyl ketone inhibits the reaction [3-methyladenine inhibits the reaction [Quercetin inhibits the reaction [[Antimycin A co-treated with Deoxyglucose] results in increased apoptotic process]]], in Kidney Tubules, Proximal, Cell Line (PMID 25087994)
- 3-methyladenine affects the reaction [MYD88 protein affects the reaction [Paraquat results in increased autophagosome assembly]], in Intestine, Small, Enterocytes, Cell Line, Mitochondria (PMID 34811946)
- 3-methyladenine inhibits the reaction [Zinc Sulfate results in increased autophagosome assembly], in Intestines, Epithelial Cells, Cell Line (PMID 28803810)
- 3-methyladenine promotes the reaction [ochratoxin A results in decreased cell growth], in Kidney, Cell Line, Transformed (PMID 30287338)
- 3-methyladenine affects the reaction [MYD88 protein affects the reaction [Paraquat results in decreased cellular respiration]], in Intestine, Small, Enterocytes, Cell Line (PMID 34811946)
- 3-methyladenine affects the reaction [MYD88 protein affects the reaction [[Paraquat results in increased detection of oxidative stress] which results in increased abundance of Malondialdehyde]], in Intestine, Small, Enterocytes, Cell Line (PMID 34811946)
- 3-methyladenine affects the reaction [MYD88 protein affects the reaction [[Paraquat results in increased DNA catabolic process, endonucleolytic] which results in increased abundance of 8-Hydroxy-2'-Deoxyguanosine]], in Intestine, Small, Enterocytes, Cell Line (PMID 34811946)
- 3-methyladenine affects the reaction [MYD88 protein affects the reaction [[Paraquat results in increased DNA catabolic process, endonucleolytic] which results in increased expression of H2AX protein]], in Intestine, Small, Enterocytes, Cell Line (PMID 34811946)
- 3-methyladenine affects the reaction [[MYD88 protein affects the susceptibility to Paraquat] which affects glutathione peroxidase activity], in Intestine, Small, Enterocytes, Cell Line (PMID 34811946)
- 3-methyladenine promotes the reaction [ochratoxin A results in increased lactate dehydrogenase activity], in Kidney, Cell Line, Transformed (PMID 30287338)
- 3-methyladenine affects the reaction [MYD88 protein affects the reaction [Paraquat results in increased NADH dehydrogenase (ubiquinone) activity]], in Intestine, Small, Enterocytes, Cell Line, Mitochondria (PMID 34811946)
- 3-methyladenine affects the reaction [MYD88 protein affects the reaction [[Paraquat affects reactive oxygen species metabolic process] which results in increased abundance of Reactive Oxygen Species]], in Intestine, Small, Enterocytes, Cell Line (PMID 34811946)
- 3-methyladenine affects the reaction [MYD88 protein affects the reaction [Paraquat affects regulation of mitochondrial membrane potential]], in Intestine, Small, Enterocytes, Cell Line, Mitochondria (PMID 34811946)
- 3-methyladenine inhibits the reaction [Zinc Sulfate affects regulation of mitochondrial membrane potential], in Intestines, Epithelial Cells, Cell Line (PMID 28803810)
- 3-methyladenine inhibits the reaction [Zinc Sulfate results in increased release of cytochrome c from mitochondria], in Intestines, Epithelial Cells, Cell Line (PMID 28803810)
- 3-methyladenine affects the reaction [[MYD88 protein affects the susceptibility to Paraquat] which affects superoxide dismutase activity], in Intestine, Small, Enterocytes, Cell Line (PMID 34811946)
- 3-methyladenine affects the reaction [MYD88 protein affects the reaction [Paraquat results in increased ubiquinol-cytochrome-c reductase activity]], in Intestine, Small, Enterocytes, Cell Line, Mitochondria (PMID 34811946)
- 3-methyladenine inhibits the reaction [ochratoxin A results in increased viral DNA genome replication], in Kidney, Cell Line (PMID 30332612)
- 3-methyladenine inhibits the reaction [[ochratoxin A results in increased viral DNA genome replication] which results in increased expression of ATG5 protein], in Kidney, Cell Line (PMID 30332612)
